Caption: The LuxS/AI-2 signaling pathway. The lsrACDBFGE genes are transcribed in an operon, whereas lsrK and lsrR are divergently transcribed. LsrB binds AI-2 which is then imported by the Lsr ABC transport system. Inside the cell, AI-2 is phosphorylated by LsrK and is thought to interact with LsrR, relieving the repression of the lsr operon.
Paper: Cell-to-cell signaling in E. coli and Salmonella. Melissa M. Kendall, et al. EcoSal Plus. ;6(1):10.1128/ecosalplus.ESP-0002-2013. PMC4229655, F7
Pathway figure: The LuxS/AI-2 signaling pathway
